Possible Homo sapiens genes, matched automatically to the figure's text: MDM2, IL6, KDM4C, SLC7A11

Caption: A hierarchical therapeutic decision tree based on p53 functional status. (Level 1: Induction & Decision) Upon stress induction by chemotherapy or radiation, the functional status of p53 (Wild-Type vs. Mutant/Null/MDM2 Overexpression) serves as the critical binary switch determining cell fate. (Level 2: Phenotype & SASP) Functional p53 drives a phenotype of stable growth arrest accompanied by an immunogenic SASP (IFN-g, CXCLs), facilitating immune clearance by NK and T cells. Conversely, dysfunctional p53 leads to genomic instability and a malignant SASP (IL-6, MMPs, NF-kB-driven). This creates an immunosuppressive microenvironment by recruiting MDSCs and Tregs, promoting tumor escape mechanisms such as polyploidy and stemness. (Level 3: Strategic Therapeutic Mapping) Therapeutic interventions are tailored to the specific senescence pathway. For p53-WT tumors, the strategy is to boost the clearance using MDM2 inhibitors (e.g., Nutlin-3) to enhance p53 activity or immunotherapy (PD-1/PD-L1 blockade) to accelerate elimination. For p53-Mutant tumors, the strategy is to kill the escapers utilizing synthetic lethality (e.g., KDM4C inhibitors/QC6352), a one-two punch senolytic approach (e.g., BCL-2/xL inhibitors/Navitoclax), or ferroptosis inducers targeting metabolic vulnerabilities (SLC7A11 inhibition)
Paper: Therapy-Induced Senescence (TIS) and SASP: The p53-Mediated Interplay in Cancer Progression and Treatment. Chang Hoon Lee, et al. Int J Mol Sci. 2026 Jan;27(1). PMC12785286, F5
Pathway figure: Hierarchical therapeutic decision tree based on p53 functional status
